TNFSFR and NFKB signaling activation during macrophage activation: CpG late responses
Murine J774 Macrophages Recognize LPS/IFN-g, Non-CpG DNA or Two-CpG DNA-containing Sequences as Immunologically Distinct. Lynn Crosby, et al. Nitric Oxide. ;22(3):242-257. PMC2833108, Figure 7

TNFSFR and NF-κB signaling activation during macrophage activation: CpG late responses. Downstream effector molecules for these up regulated receptors were up regulated (TRAF3, SAPK2, TRAF1, FLIP, JUN) and the alternate pathway leading to apoptosis was down regulated (Casp8, APAF-1, BAG-1, PCD1, CAD), lending support to the conclusion that the entire pathway was activated and steered away from the apoptotic outcome. AP-1 components were up regulated, IκB was down regulated, and transcripts associated with transcription factor binding to DNA and protein products (TNF, COX2, iNOS) were increased (IL-1, A20) at late time points after treatment with CpG. Green = down regulated, red = up regulated, * = activation, P = phosphorylation, → = binds/interacts with, —| = blocks binding/interaction of.

Possible Homo sapiens genes, matched automatically to the figure's text: TNF, CD40, TRAF3, MYD88, TRADD, FADD, CASP8, TRAF6, TRAF1, CASP9, TAB1, CASP3, JUN, FOS, CASP6, CASP7, MT-CO2, CAD
